Enzyme: CBX4
Organism: Homo sapiens
Modification: sumoylation
Protein name: E3 SUMO-protein ligase CBX4

Substrates and sites (the sources may list a subunit or partner of the modifying enzyme):
1. ZEB2: Lys391 [SIGNOR; PMID 16061479]; Lys866 [SIGNOR; PMID 16061479]